COPG: innate immunity interactions
Curated in InnateDB. Organism: Homo sapiens.

RNF2 (RING1B) physically associates with COPG (COPG1) (physical association). anti bait coimmunoprecipitation, epithelial cell, prostate gland, PMID 24457600
RNF2 (RING1B) physically associates with COPG (physical association). anti bait coimmunoprecipitation, epithelial cell, prostate gland, PMID 24457600
TAP1 physically associates with COPG1 (physical association). unspecified method, B cell, lymphoma cell line, PMID 11884415